# jasmonate,NADPH:oxygen oxidoreductase (12-hydroxylating)
KEGG reaction R11446

Equation
(-)-Jasmonic acid + NADPH + H+ + Oxygen <=> trans-12-Hydroxyjasmonic acid + NADP+ + H2O

Compounds
  H2O (C00001, H2O)
  NADPH (C00005, C21H30N7O17P3)
  NADP+ (C00006, C21H29N7O17P3)
  Oxygen (C00007, O2)
  H+ (C00080, H)
  (-)-Jasmonic acid (C08491, C12H18O3)
  trans-12-Hydroxyjasmonic acid (C21385, C12H18O4)

Substrate-product pairs
  (-)-Jasmonic acid / trans-12-Hydroxyjasmonic acid (RC00797)

Enzymes
  jasmonic acid 12-hydroxylase (EC 1.14.13.228)

Cross-references
  RHEA: 49987
